Protein: MAML1 (mastermind like transcriptional coactivator 1)
Species: Homo sapiens
Database: PhosphoSitePlus regulatory sites
Protein type: Transcription, coactivator/corepressor
UniProt: Q92585

Modified sites with a known effect (4):
- K188 acetylation: LGLDSLNkKRLADSS | function: molecular association, regulation | protein binding: Notch 1 (induced) | PMID 28625977
- K189 acetylation: GLDSLNKkRLADSSL | function: molecular association, regulation | protein binding: Notch 1 (induced) | PMID 28625977
- K217 sumoylation: LSLNKELkQEPVEDL | function: molecular association, regulation | process: transcription, inhibited | protein binding: HDAC7 (induced) | PMID 20203086
- K299 sumoylation: LAQDINIkTEFSPAA | function: molecular association, regulation | process: transcription, inhibited | protein binding: HDAC7 (induced) | PMID 20203086
